Reaction: (6R)-5,10-methylenetetrahydrofolyl-(gamma-L-Glu)(n) + (+)-sesamin monocatechol = (6S)-5,6,7,8-tetrahydrofolyl-(gamma-L-Glu)(n) + (+)-sesamin
Not balanced or not checked.
Compounds:
- (6R)-5,10-methylenetetrahydrofolyl-(gamma-L-Glu)(n) (MNXM1088856; rheaP:13257)
- (+)-sesamin monocatechol (MNXM169452; chebi:136542), C19H18O6, charge 0, SMILES OC1=CC=C([C@H]2OC[C@H]3[C@@H]2CO[C@@H]3C2=CC=C3OCOC3=C2)C=C1O
- (6S)-5,6,7,8-tetrahydrofolyl-(gamma-L-Glu)(n) (MNXM1088934; rheaP:14738)
- (+)-sesamin (MNXM725948; chebi:66470), C20H18O6, charge 0, SMILES C1=CC2=C(C=C1[C@H]1OC[C@H]3[C@@H]1CO[C@@H]3C1=CC3=C(C=C1)OCO3)OCO2

The same reaction in each source database:
- Rhea: (+)-sesamin + (6S)-5,6,7,8-tetrahydrofolyl-(gamma-L-Glu)(n) = (+)-sesamin monocatechol + (6R)-5,10-methylenetetrahydrofolyl-(gamma-L-Glu)(n)

Names: sesamin methylene transferase
EC numbers: 2.1.5.1 (sesamin methylene transferase)
Source identifiers: Rhea 41011
MetaNetX MNXR167914
